source.ginsim (GINsim logical model, repository sybila/biodivine-boolean-models)

HOW TO FIND THE STABLE STATES LISTED IN TABLE 2:
1. Click on the "Stable States" of the "Actions" menu.
2. For the wild-type situation, just click on the "Run" button to get the stable state.
3. For a mutant situation, select one of the available mutations from the "Mutant Selection" list and click the "Run" button.


Species
- Smo: symbol Smo_3; levels 0-2
- CiA: symbol CiA_1; levels 0-2
- CiR: symbol CiR_3; levels 0-2
- Dpp: symbol Dpp_4; levels 0-2
- En: symbol En_3; levels 0-2
- Dpp: symbol Dpp_3; levels 0-2
- En: symbol En_2; levels 0-2
- Smo: symbol Smo_1; levels 0-2
- CiA: symbol CiA_2; levels 0-2
- Dpp: symbol Dpp_1; levels 0-2
- Hh: symbol Hh_1; levels 0-2
- Smo: symbol Smo_2; levels 0-2
- CiR: symbol CiR_1; levels 0-2
- Ptc Prot: symbol Ptc_1; levels 0-2
- Hh: symbol Hh_2; levels 0-2
- CiR: symbol CiR_4; levels 0-2
- CiA: symbol CiA_3; levels 0-2
- Ptc Prot: symbol Ptc_2; levels 0-2
- Dpp: symbol Dpp_2; levels 0-2
- Ptc Prot: symbol Ptc_4; levels 0-2
- En: symbol En_4; levels 0-2
- CiR: symbol CiR_2; levels 0-2
- Hh: symbol Hh_3; levels 0-2
- En: symbol En_1; levels 0-2
- CiA: symbol CiA_4; levels 0-2
- Ptc Prot: symbol Ptc_3; levels 0-2
- Smo: symbol Smo_4; levels 0-2
- Hh: symbol Hh_4; levels 0-2

Logical rules
- Smo (Smo_3): level 2 if active inputs are exactly {}; level 2 if active inputs are exactly {Hh_3 (threshold 1)}; level 2 if active inputs are exactly {Hh_3 (threshold 2)}; level 2 if active inputs are exactly {Ptc_3 (threshold 1), Hh_3 (threshold 1)}; level 1 if active inputs are exactly {Ptc_3 (threshold 2), Hh_3 (threshold 1)}; level 2 if active inputs are exactly {Ptc_3 (threshold 1), Hh_3 (threshold 2)}; level 2 if active inputs are exactly {Ptc_3 (threshold 2), Hh_3 (threshold 2)}; otherwise 0
   inputs: Hh (Hh_3) (activates), Hh (Hh_3) (activates), Ptc Prot (Ptc_3) (inhibits), Ptc Prot (Ptc_3) (inhibits)
- CiA (CiA_1): level 1 if active inputs are exactly {Smo_1 (threshold 1)}; level 2 if active inputs are exactly {Smo_1 (threshold 2)}; otherwise 0
   inputs: Smo (Smo_1) (activates), Smo (Smo_1) (activates), En (En_1) (inhibits)
- CiR (CiR_3): level 1 if active inputs are exactly {}; otherwise 0
   inputs: Smo (Smo_3) (inhibits), En (En_3) (inhibits)
- Dpp (Dpp_4): level 1 if active inputs are exactly {}; level 2 if active inputs are exactly {CiA_4}; level 2 if active inputs are exactly {CiR_4, CiA_4}; level 1 if active inputs are exactly {CiR_4, En_4, CiA_4}; level 1 if active inputs are exactly {En_4, CiA_4}; otherwise 0
   inputs: CiR (CiR_4) (inhibits), En (En_4) (inhibits), CiA (CiA_4) (activates)
- En (En_3): level 1 if active inputs are exactly {CiA_3 (threshold 2)}; otherwise 0
   inputs: CiA (CiA_3) (activates)
- Dpp (Dpp_3): level 1 if active inputs are exactly {}; level 2 if active inputs are exactly {CiA_3}; level 2 if active inputs are exactly {CiR_3, CiA_3}; level 1 if active inputs are exactly {CiR_3, En_3, CiA_3}; level 1 if active inputs are exactly {En_3, CiA_3}; otherwise 0
   inputs: CiR (CiR_3) (inhibits), En (En_3) (inhibits), CiA (CiA_3) (activates)
- En (En_2): level 1 if active inputs are exactly {CiA_2 (threshold 2)}; otherwise 0
   inputs: CiA (CiA_2) (activates)
- Smo (Smo_1): level 2 if active inputs are exactly {}; level 2 if active inputs are exactly {Hh_1 (threshold 1)}; level 2 if active inputs are exactly {Hh_1 (threshold 2)}; level 2 if active inputs are exactly {Ptc_1 (threshold 1), Hh_1 (threshold 1)}; level 1 if active inputs are exactly {Ptc_1 (threshold 2), Hh_1 (threshold 1)}; level 2 if active inputs are exactly {Ptc_1 (threshold 1), Hh_1 (threshold 2)}; level 2 if active inputs are exactly {Ptc_1 (threshold 2), Hh_1 (threshold 2)}; otherwise 0
   inputs: Hh (Hh_1) (activates), Hh (Hh_1) (activates), Ptc Prot (Ptc_1) (inhibits), Ptc Prot (Ptc_1) (inhibits)
- CiA (CiA_2): level 1 if active inputs are exactly {Smo_2 (threshold 1)}; level 2 if active inputs are exactly {Smo_2 (threshold 2)}; otherwise 0
   inputs: En (En_2) (inhibits), Smo (Smo_2) (activates), Smo (Smo_2) (activates)
- Dpp (Dpp_1): level 1 if active inputs are exactly {}; level 2 if active inputs are exactly {CiA_1}; level 2 if active inputs are exactly {CiA_1, CiR_1}; level 1 if active inputs are exactly {En_1, CiA_1, CiR_1}; level 1 if active inputs are exactly {En_1, CiA_1}; otherwise 0
   inputs: CiA (CiA_1) (activates), CiR (CiR_1) (inhibits), En (En_1) (inhibits)
- Hh (Hh_1): level 0 if active inputs are exactly {Ptc_2 (threshold 2)}; level 0 if active inputs are exactly {Ptc_2 (threshold 2), Hh_2 (threshold 1)}; level 1 if active inputs are exactly {Hh_2 (threshold 1)}; level 1 if active inputs are exactly {Hh_2 (threshold 2), Ptc_2 (threshold 2)}; level 2 if active inputs are exactly {Hh_2 (threshold 2)}; level 2 if active inputs are exactly {En_1 (threshold 2)}; level 2 if active inputs are exactly {En_1 (threshold 2), Hh_2 (threshold 1)}; level 2 if active inputs are exactly {En_1 (threshold 2), Hh_2 (threshold 2)}; level 2 if active inputs are exactly {Ptc_2 (threshold 2), En_1 (threshold 2)}; level 2 if active inputs are exactly {En_1 (threshold 2), Hh_2 (threshold 1), Ptc_2 (threshold 2)}; level 2 if active inputs are exactly {En_1 (threshold 2), Hh_2 (threshold 2), Ptc_2 (threshold 2)}; otherwise 0
   inputs: Hh (Hh_2) (activates), Hh (Hh_2) (activates), Ptc Prot (Ptc_2) (inhibits), En (En_1) (activates)
- Smo (Smo_2): level 2 if active inputs are exactly {}; level 2 if active inputs are exactly {Hh_2 (threshold 1)}; level 2 if active inputs are exactly {Hh_2 (threshold 2)}; level 2 if active inputs are exactly {Hh_2 (threshold 1), Ptc_2 (threshold 1)}; level 1 if active inputs are exactly {Hh_2 (threshold 1), Ptc_2 (threshold 2)}; level 2 if active inputs are exactly {Hh_2 (threshold 2), Ptc_2 (threshold 1)}; level 2 if active inputs are exactly {Hh_2 (threshold 2), Ptc_2 (threshold 2)}; otherwise 0
   inputs: Hh (Hh_2) (activates), Hh (Hh_2) (activates), Ptc Prot (Ptc_2) (inhibits), Ptc Prot (Ptc_2) (inhibits)
- CiR (CiR_1): level 1 if active inputs are exactly {}; otherwise 0
   inputs: Smo (Smo_1) (inhibits), En (En_1) (inhibits)
- Ptc Prot (Ptc_1): level 1 if active inputs are exactly {}; level 2 if active inputs are exactly {CiA_1}; level 1 if active inputs are exactly {CiR_1 (threshold 2), CiA_1}; otherwise 0
   inputs: CiA (CiA_1) (activates), CiR (CiR_1) (inhibits)
- Hh (Hh_2): level 0 if active inputs are exactly {Ptc_1 (threshold 2), Hh_1 (threshold 1)}; level 0 if active inputs are exactly {Hh_3 (threshold 1), Ptc_3 (threshold 2)}; level 0 if active inputs are exactly {Ptc_1 (threshold 2), Hh_1 (threshold 1), Ptc_3 (threshold 2)}; level 0 if active inputs are exactly {Ptc_1 (threshold 2), Hh_3 (threshold 1), Ptc_3 (threshold 2)}; level 0 if active inputs are exactly {Ptc_1 (threshold 2), Hh_1 (threshold 1), Hh_3 (threshold 1), Ptc_3 (threshold 2)}; level 0 if active inputs are exactly {Ptc_1 (threshold 2)}; level 0 if active inputs are exactly {Ptc_3 (threshold 2)}; level 0 if active inputs are exactly {Ptc_1 (threshold 2), Ptc_3 (threshold 2)}; level 1 if active inputs are exactly {Hh_1 (threshold 1)}; level 1 if active inputs are exactly {Hh_3 (threshold 1)}; level 1 if active inputs are exactly {Ptc_1 (threshold 2), Hh_1 (threshold 2)}; level 1 if active inputs are exactly {Ptc_1 (threshold 2), Hh_3 (threshold 1)}; level 1 if active inputs are exactly {Ptc_1 (threshold 2), Hh_1 (threshold 1), Hh_3 (threshold 1)}; level 1 if active inputs are exactly {Hh_1 (threshold 1), Ptc_3 (threshold 2)}; level 1 if active inputs are exactly {Hh_3 (threshold 2), Ptc_3 (threshold 2)}; level 1 if active inputs are exactly {Hh_1 (threshold 1), Hh_3 (threshold 1), Ptc_3 (threshold 2)}; level 1 if active inputs are exactly {Ptc_1 (threshold 2), Ptc_3 (threshold 2), Hh_1 (threshold 2)}; level 1 if active inputs are exactly {Ptc_1 (threshold 2), Hh_3 (threshold 2), Ptc_3 (threshold 2)}; level 1 if active inputs are exactly {Ptc_1 (threshold 2), Hh_1 (threshold 1), Hh_3 (threshold 2), Ptc_3 (threshold 2)}; level 1 if active inputs are exactly {Ptc_1 (threshold 2), Ptc_3 (threshold 2), Hh_1 (threshold 2), Hh_3 (threshold 1)}; level 2 if active inputs are exactly {Hh_1 (threshold 2)}; level 2 if active inputs are exactly {Hh_3 (threshold 2)}; level 2 if active inputs are exactly {Hh_1 (threshold 1), Hh_3 (threshold 1)}; level 2 if active inputs are exactly {Hh_1 (threshold 1), Hh_3 (threshold 2)}; level 2 if active inputs are exactly {Hh_1 (threshold 2), Hh_3 (threshold 1)}; level 2 if active inputs are exactly {Hh_1 (threshold 2), Hh_3 (threshold 2)}; level 2 if active inputs are exactly {Ptc_1 (threshold 2), Hh_3 (threshold 2)}; level 2 if active inputs are exactly {Ptc_1 (threshold 2), Hh_1 (threshold 1), Hh_3 (threshold 2)}; level 2 if active inputs are exactly {Ptc_1 (threshold 2), Hh_1 (threshold 2), Hh_3 (threshold 1)}; level 2 if active inputs are exactly {Ptc_1 (threshold 2), Hh_1 (threshold 2), Hh_3 (threshold 2)}; level 2 if active inputs are exactly {Ptc_3 (threshold 2), Hh_1 (threshold 2)}; level 2 if active inputs are exactly {Hh_1 (threshold 1), Hh_3 (threshold 2), Ptc_3 (threshold 2)}; level 2 if active inputs are exactly {Ptc_3 (threshold 2), Hh_1 (threshold 2), Hh_3 (threshold 1)}; level 2 if active inputs are exactly {Ptc_3 (threshold 2), Hh_1 (threshold 2), Hh_3 (threshold 2)}; level 2 if active inputs are exactly {Ptc_1 (threshold 2), Ptc_3 (threshold 2), Hh_1 (threshold 2), Hh_3 (threshold 2)}; level 2 if active inputs are exactly {En_2 (threshold 2)}; level 2 if active inputs are exactly {En_2 (threshold 2), Hh_3 (threshold 1)}; level 2 if active inputs are exactly {En_2 (threshold 2), Hh_3 (threshold 2)}; level 2 if active inputs are exactly {En_2 (threshold 2), Ptc_3 (threshold 2)}; level 2 if active inputs are exactly {En_2 (threshold 2), Hh_3 (threshold 1), Ptc_3 (threshold 2)}; level 2 if active inputs are exactly {En_2 (threshold 2), Hh_3 (threshold 2), Ptc_3 (threshold 2)}; level 2 if active inputs are exactly {Hh_1 (threshold 1), En_2 (threshold 2)}; level 2 if active inputs are exactly {Hh_1 (threshold 1), Hh_3 (threshold 1), En_2 (threshold 2)}; level 2 if active inputs are exactly {Hh_1 (threshold 1), Hh_3 (threshold 2), En_2 (threshold 2)}; level 2 if active inputs are exactly {Hh_1 (threshold 1), En_2 (threshold 2), Ptc_3 (threshold 2)}; level 2 if active inputs are exactly {Hh_1 (threshold 1), Hh_3 (threshold 1), En_2 (threshold 2), Ptc_3 (threshold 2)}; level 2 if active inputs are exactly {Hh_1 (threshold 1), Hh_3 (threshold 2), En_2 (threshold 2), Ptc_3 (threshold 2)}; level 2 if active inputs are exactly {Hh_1 (threshold 2), En_2 (threshold 2)}; level 2 if active inputs are exactly {Hh_1 (threshold 2), En_2 (threshold 2), Hh_3 (threshold 1)}; level 2 if active inputs are exactly {Hh_1 (threshold 2), En_2 (threshold 2), Hh_3 (threshold 2)}; level 2 if active inputs are exactly {Ptc_3 (threshold 2), Hh_1 (threshold 2), En_2 (threshold 2)}; level 2 if active inputs are exactly {Ptc_3 (threshold 2), Hh_1 (threshold 2), En_2 (threshold 2), Hh_3 (threshold 1)}; level 2 if active inputs are exactly {Ptc_3 (threshold 2), Hh_1 (threshold 2), En_2 (threshold 2), Hh_3 (threshold 2)}; level 2 if active inputs are exactly {Ptc_1 (threshold 2), En_2 (threshold 2)}; level 2 if active inputs are exactly {Ptc_1 (threshold 2), En_2 (threshold 2), Hh_3 (threshold 1)}; level 2 if active inputs are exactly {Ptc_1 (threshold 2), En_2 (threshold 2), Hh_3 (threshold 2)}; level 2 if active inputs are exactly {Ptc_1 (threshold 2), En_2 (threshold 2), Ptc_3 (threshold 2)}; level 2 if active inputs are exactly {Ptc_1 (threshold 2), En_2 (threshold 2), Hh_3 (threshold 1), Ptc_3 (threshold 2)}; level 2 if active inputs are exactly {Ptc_1 (threshold 2), En_2 (threshold 2), Hh_3 (threshold 2), Ptc_3 (threshold 2)}; level 2 if active inputs are exactly {Ptc_1 (threshold 2), Hh_1 (threshold 1), En_2 (threshold 2)}; level 2 if active inputs are exactly {Ptc_1 (threshold 2), Hh_1 (threshold 1), Hh_3 (threshold 1), En_2 (threshold 2)}; level 2 if active inputs are exactly {Ptc_1 (threshold 2), Hh_1 (threshold 1), Hh_3 (threshold 2), En_2 (threshold 2)}; level 2 if active inputs are exactly {Ptc_1 (threshold 2), Hh_1 (threshold 1), En_2 (threshold 2), Ptc_3 (threshold 2)}; level 2 if active inputs are exactly {Ptc_1 (threshold 2), Hh_1 (threshold 2), En_2 (threshold 2)}; level 2 if active inputs are exactly {Ptc_1 (threshold 2), Hh_1 (threshold 2), En_2 (threshold 2), Hh_3 (threshold 1)}; level 2 if active inputs are exactly {Ptc_1 (threshold 2), Hh_1 (threshold 2), En_2 (threshold 2), Hh_3 (threshold 2)}; level 2 if active inputs are exactly {Ptc_1 (threshold 2), Ptc_3 (threshold 2), Hh_1 (threshold 2), En_2 (threshold 2)}; level 2 if active inputs are exactly {Ptc_1 (threshold 2), Hh_1 (threshold 1), Hh_3 (threshold 1), En_2 (threshold 2), Ptc_3 (threshold 2)}; level 2 if active inputs are exactly {Ptc_1 (threshold 2), Hh_1 (threshold 1), Hh_3 (threshold 2), En_2 (threshold 2), Ptc_3 (threshold 2)}; level 2 if active inputs are exactly {Ptc_1 (threshold 2), Ptc_3 (threshold 2), Hh_1 (threshold 2), En_2 (threshold 2), Hh_3 (threshold 1)}; level 2 if active inputs are exactly {Ptc_1 (threshold 2), Ptc_3 (threshold 2), Hh_1 (threshold 2), En_2 (threshold 2), Hh_3 (threshold 2)}; otherwise 0
   inputs: En (En_2) (activates), Hh (Hh_1) (activates), Hh (Hh_1) (activates), Ptc Prot (Ptc_1) (inhibits), Hh (Hh_3) (activates), Hh (Hh_3) (activates), Ptc Prot (Ptc_3) (inhibits)
- CiR (CiR_4): level 1 if active inputs are exactly {}; otherwise 0
   inputs: En (En_4) (inhibits), Smo (Smo_4) (inhibits)
- CiA (CiA_3): level 1 if active inputs are exactly {Smo_3 (threshold 1)}; level 2 if active inputs are exactly {Smo_3 (threshold 2)}; otherwise 0
   inputs: Smo (Smo_3) (activates), Smo (Smo_3) (activates), En (En_3) (inhibits)
- Ptc Prot (Ptc_2): level 1 if active inputs are exactly {}; level 2 if active inputs are exactly {CiA_2}; level 1 if active inputs are exactly {CiR_2 (threshold 2), CiA_2}; otherwise 0
   inputs: CiA (CiA_2) (activates), CiR (CiR_2) (inhibits)
- Dpp (Dpp_2): level 1 if active inputs are exactly {}; level 2 if active inputs are exactly {CiA_2}; level 2 if active inputs are exactly {CiA_2, CiR_2}; level 1 if active inputs are exactly {CiA_2, CiR_2, En_2}; level 1 if active inputs are exactly {CiA_2, En_2}; otherwise 0
   inputs: En (En_2) (inhibits), CiA (CiA_2) (activates), CiR (CiR_2) (inhibits)
- Ptc Prot (Ptc_4): level 1 if active inputs are exactly {}; level 2 if active inputs are exactly {CiA_4}; level 1 if active inputs are exactly {CiA_4, CiR_4 (threshold 2)}; otherwise 0
   inputs: CiR (CiR_4) (inhibits), CiA (CiA_4) (activates)
- En (En_4): level 2 if active inputs are exactly {}; level 2 if active inputs are exactly {CiA_4 (threshold 2)}; otherwise 0
   inputs: CiA (CiA_4) (activates)
- CiR (CiR_2): level 1 if active inputs are exactly {}; otherwise 0
   inputs: En (En_2) (inhibits), Smo (Smo_2) (inhibits)
- Hh (Hh_3): level 0 if active inputs are exactly {Ptc_2 (threshold 2), Hh_2 (threshold 1)}; level 0 if active inputs are exactly {Hh_4 (threshold 1), Ptc_4 (threshold 2)}; level 0 if active inputs are exactly {Ptc_2 (threshold 2), Hh_2 (threshold 1), Ptc_4 (threshold 2)}; level 0 if active inputs are exactly {Ptc_2 (threshold 2), Hh_4 (threshold 1), Ptc_4 (threshold 2)}; level 0 if active inputs are exactly {Ptc_2 (threshold 2), Hh_2 (threshold 1), Hh_4 (threshold 1), Ptc_4 (threshold 2)}; level 0 if active inputs are exactly {Ptc_2 (threshold 2)}; level 0 if active inputs are exactly {Ptc_4 (threshold 2)}; level 0 if active inputs are exactly {Ptc_2 (threshold 2), Ptc_4 (threshold 2)}; level 1 if active inputs are exactly {Hh_2 (threshold 1)}; level 1 if active inputs are exactly {Hh_4 (threshold 1)}; level 1 if active inputs are exactly {Ptc_2 (threshold 2), Hh_2 (threshold 2)}; level 1 if active inputs are exactly {Ptc_2 (threshold 2), Hh_4 (threshold 1)}; level 1 if active inputs are exactly {Ptc_2 (threshold 2), Hh_2 (threshold 1), Hh_4 (threshold 1)}; level 1 if active inputs are exactly {Hh_2 (threshold 1), Ptc_4 (threshold 2)}; level 1 if active inputs are exactly {Hh_4 (threshold 2), Ptc_4 (threshold 2)}; level 1 if active inputs are exactly {Hh_2 (threshold 1), Hh_4 (threshold 1), Ptc_4 (threshold 2)}; level 1 if active inputs are exactly {Ptc_2 (threshold 2), Ptc_4 (threshold 2), Hh_2 (threshold 2)}; level 1 if active inputs are exactly {Ptc_2 (threshold 2), Hh_4 (threshold 2), Ptc_4 (threshold 2)}; level 1 if active inputs are exactly {Ptc_2 (threshold 2), Hh_2 (threshold 1), Hh_4 (threshold 2), Ptc_4 (threshold 2)}; level 1 if active inputs are exactly {Ptc_2 (threshold 2), Ptc_4 (threshold 2), Hh_2 (threshold 2), Hh_4 (threshold 1)}; level 2 if active inputs are exactly {Hh_2 (threshold 2)}; level 2 if active inputs are exactly {Hh_4 (threshold 2)}; level 2 if active inputs are exactly {Hh_2 (threshold 1), Hh_4 (threshold 1)}; level 2 if active inputs are exactly {Hh_2 (threshold 1), Hh_4 (threshold 2)}; level 2 if active inputs are exactly {Hh_2 (threshold 2), Hh_4 (threshold 1)}; level 2 if active inputs are exactly {Hh_2 (threshold 2), Hh_4 (threshold 2)}; level 2 if active inputs are exactly {Ptc_2 (threshold 2), Hh_4 (threshold 2)}; level 2 if active inputs are exactly {Ptc_2 (threshold 2), Hh_2 (threshold 1), Hh_4 (threshold 2)}; level 2 if active inputs are exactly {Ptc_2 (threshold 2), Hh_2 (threshold 2), Hh_4 (threshold 1)}; level 2 if active inputs are exactly {Ptc_2 (threshold 2), Hh_2 (threshold 2), Hh_4 (threshold 2)}; level 2 if active inputs are exactly {Ptc_4 (threshold 2), Hh_2 (threshold 2)}; level 2 if active inputs are exactly {Hh_2 (threshold 1), Hh_4 (threshold 2), Ptc_4 (threshold 2)}; level 2 if active inputs are exactly {Ptc_4 (threshold 2), Hh_2 (threshold 2), Hh_4 (threshold 1)}; level 2 if active inputs are exactly {Ptc_4 (threshold 2), Hh_2 (threshold 2), Hh_4 (threshold 2)}; level 2 if active inputs are exactly {Ptc_2 (threshold 2), Ptc_4 (threshold 2), Hh_2 (threshold 2), Hh_4 (threshold 2)}; level 2 if active inputs are exactly {En_3 (threshold 2)}; level 2 if active inputs are exactly {Hh_2 (threshold 1), En_3 (threshold 2)}; level 2 if active inputs are exactly {Hh_2 (threshold 2), En_3 (threshold 2)}; level 2 if active inputs are exactly {En_3 (threshold 2), Hh_4 (threshold 1)}; level 2 if active inputs are exactly {Hh_2 (threshold 1), Hh_4 (threshold 1), En_3 (threshold 2)}; level 2 if active inputs are exactly {Hh_2 (threshold 2), En_3 (threshold 2), Hh_4 (threshold 1)}; level 2 if active inputs are exactly {En_3 (threshold 2), Hh_4 (threshold 2)}; level 2 if active inputs are exactly {Hh_2 (threshold 1), Hh_4 (threshold 2), En_3 (threshold 2)}; level 2 if active inputs are exactly {Hh_2 (threshold 2), En_3 (threshold 2), Hh_4 (threshold 2)}; level 2 if active inputs are exactly {Ptc_2 (threshold 2), En_3 (threshold 2)}; level 2 if active inputs are exactly {Ptc_2 (threshold 2), Hh_2 (threshold 1), En_3 (threshold 2)}; level 2 if active inputs are exactly {Ptc_2 (threshold 2), Hh_2 (threshold 2), En_3 (threshold 2)}; level 2 if active inputs are exactly {Ptc_2 (threshold 2), En_3 (threshold 2), Hh_4 (threshold 1)}; level 2 if active inputs are exactly {Ptc_2 (threshold 2), Hh_2 (threshold 1), Hh_4 (threshold 1), En_3 (threshold 2)}; level 2 if active inputs are exactly {Ptc_2 (threshold 2), Hh_2 (threshold 2), En_3 (threshold 2), Hh_4 (threshold 1)}; level 2 if active inputs are exactly {Ptc_2 (threshold 2), En_3 (threshold 2), Hh_4 (threshold 2)}; level 2 if active inputs are exactly {Ptc_2 (threshold 2), Hh_2 (threshold 1), Hh_4 (threshold 2), En_3 (threshold 2)}; level 2 if active inputs are exactly {Ptc_2 (threshold 2), Hh_2 (threshold 2), En_3 (threshold 2), Hh_4 (threshold 2)}; level 2 if active inputs are exactly {En_3 (threshold 2), Ptc_4 (threshold 2)}; level 2 if active inputs are exactly {Hh_2 (threshold 1), En_3 (threshold 2), Ptc_4 (threshold 2)}; level 2 if active inputs are exactly {Ptc_4 (threshold 2), Hh_2 (threshold 2), En_3 (threshold 2)}; level 2 if active inputs are exactly {En_3 (threshold 2), Hh_4 (threshold 1), Ptc_4 (threshold 2)}; level 2 if active inputs are exactly {Hh_2 (threshold 1), Hh_4 (threshold 1), En_3 (threshold 2), Ptc_4 (threshold 2)}; level 2 if active inputs are exactly {Ptc_4 (threshold 2), Hh_2 (threshold 2), En_3 (threshold 2), Hh_4 (threshold 1)}; level 2 if active inputs are exactly {En_3 (threshold 2), Hh_4 (threshold 2), Ptc_4 (threshold 2)}; level 2 if active inputs are exactly {Hh_2 (threshold 1), Hh_4 (threshold 2), En_3 (threshold 2), Ptc_4 (threshold 2)}; level 2 if active inputs are exactly {Ptc_4 (threshold 2), Hh_2 (threshold 2), En_3 (threshold 2), Hh_4 (threshold 2)}; level 2 if active inputs are exactly {Ptc_2 (threshold 2), En_3 (threshold 2), Ptc_4 (threshold 2)}; level 2 if active inputs are exactly {Ptc_2 (threshold 2), En_3 (threshold 2), Hh_4 (threshold 1), Ptc_4 (threshold 2)}; level 2 if active inputs are exactly {Ptc_2 (threshold 2), En_3 (threshold 2), Hh_4 (threshold 2), Ptc_4 (threshold 2)}; level 2 if active inputs are exactly {Ptc_2 (threshold 2), Hh_2 (threshold 1), En_3 (threshold 2), Ptc_4 (threshold 2)}; level 2 if active inputs are exactly {Ptc_2 (threshold 2), Ptc_4 (threshold 2), Hh_2 (threshold 2), En_3 (threshold 2)}; level 2 if active inputs are exactly {Ptc_2 (threshold 2), Hh_2 (threshold 1), Hh_4 (threshold 1), En_3 (threshold 2), Ptc_4 (threshold 2)}; level 2 if active inputs are exactly {Ptc_2 (threshold 2), Hh_2 (threshold 1), Hh_4 (threshold 2), En_3 (threshold 2), Ptc_4 (threshold 2)}; level 2 if active inputs are exactly {Ptc_2 (threshold 2), Ptc_4 (threshold 2), Hh_2 (threshold 2), En_3 (threshold 2), Hh_4 (threshold 1)}; level 2 if active inputs are exactly {Ptc_2 (threshold 2), Ptc_4 (threshold 2), Hh_2 (threshold 2), En_3 (threshold 2), Hh_4 (threshold 2)}; otherwise 0
   inputs: En (En_3) (activates), Hh (Hh_2) (activates), Hh (Hh_2) (activates), Ptc Prot (Ptc_2) (inhibits), Ptc Prot (Ptc_4) (inhibits), Hh (Hh_4) (activates), Hh (Hh_4) (activates)
- En (En_1): level 1 if active inputs are exactly {CiA_1 (threshold 2)}; otherwise 0
   inputs: CiA (CiA_1) (activates)
- CiA (CiA_4): level 1 if active inputs are exactly {Smo_4 (threshold 1)}; level 2 if active inputs are exactly {Smo_4 (threshold 2)}; otherwise 0
   inputs: En (En_4) (inhibits), Smo (Smo_4) (activates), Smo (Smo_4) (activates)
- Ptc Prot (Ptc_3): level 1 if active inputs are exactly {}; level 2 if active inputs are exactly {CiA_3}; level 1 if active inputs are exactly {CiR_3 (threshold 2), CiA_3}; otherwise 0
   inputs: CiR (CiR_3) (inhibits), CiA (CiA_3) (activates)
- Smo (Smo_4): level 2 if active inputs are exactly {}; level 2 if active inputs are exactly {Hh_4 (threshold 1)}; level 2 if active inputs are exactly {Hh_4 (threshold 2)}; level 2 if active inputs are exactly {Ptc_4 (threshold 1), Hh_4 (threshold 1)}; level 1 if active inputs are exactly {Ptc_4 (threshold 2), Hh_4 (threshold 1)}; level 2 if active inputs are exactly {Ptc_4 (threshold 1), Hh_4 (threshold 2)}; level 2 if active inputs are exactly {Ptc_4 (threshold 2), Hh_4 (threshold 2)}; otherwise 0
   inputs: Ptc Prot (Ptc_4) (inhibits), Ptc Prot (Ptc_4) (inhibits), Hh (Hh_4) (activates), Hh (Hh_4) (activates)
- Hh (Hh_4): level 0 if active inputs are exactly {Ptc_3 (threshold 2)}; level 0 if active inputs are exactly {Ptc_3 (threshold 2), Hh_3 (threshold 1)}; level 1 if active inputs are exactly {Hh_3 (threshold 1)}; level 1 if active inputs are exactly {Ptc_3 (threshold 2), Hh_3 (threshold 2)}; level 2 if active inputs are exactly {Hh_3 (threshold 2)}; level 2 if active inputs are exactly {En_4 (threshold 2)}; level 2 if active inputs are exactly {En_4 (threshold 2), Hh_3 (threshold 1)}; level 2 if active inputs are exactly {En_4 (threshold 2), Hh_3 (threshold 2)}; level 2 if active inputs are exactly {En_4 (threshold 2), Ptc_3 (threshold 2)}; level 2 if active inputs are exactly {En_4 (threshold 2), Ptc_3 (threshold 2), Hh_3 (threshold 1)}; level 2 if active inputs are exactly {En_4 (threshold 2), Ptc_3 (threshold 2), Hh_3 (threshold 2)}; otherwise 0
   inputs: En (En_4) (activates), Hh (Hh_3) (activates), Hh (Hh_3) (activates), Ptc Prot (Ptc_3) (inhibits)